Reaction class: C5x-C6a:N1x+*-*+O6a:C1y+O5x-C1c+O6a; N1x-N1a:C5x-*:C1x-C1b
KEGG reaction class RC00304 (atom-type changes at the reaction centre, the different atoms and the matched atoms)

[Substrate-product pairs]
  L-Lysine / L-Lysine 1,6-lactam
  C20915 / C20916

[Reactions]
  L-Lysine 1,6-lactam + H2O <=> L-Lysine (R00463)
  C20915 <=> C20916 (R10889)

[Pathways]
  Monobactam biosynthesis (rn00261)
  Biosynthesis of secondary metabolites (rn01110)

[Orthologs]
  putative beta-lactam synthetase (K19109)
